RPH3AL (Homo sapiens): relations recorded in Comparative Toxicogenomics Database
Gene-to-gene relations here were derived automatically, often by joining two papers through a shared chemical. They need not mean that one gene acts on the other.

RPH3AL has its expression controlled by INS [PMID 28628672]; NOG [PMID 27188386].
RPH3AL is affected by 17beta-estradiol [PMID 19619570, 22574217]; 2,3,7,8-tetrachlorodibenzodioxine [PMID 19619570]; 3-isobutyl-1-methyl-7H-xanthine [PMID 28628672]; 8-Br-cAMP [PMID 22079614]; N-methyl-4-phenylpyridinium [PMID 24810058]; aflatoxin B1 [PMID 30157460]; belinostat [PMID 27188386]; benzo[a]pyrene [PMID 20106945, 21632981, 26238291, 27901495, 30157460]; benzo[a]pyrene diol epoxide I [PMID 26238291]; bis(2-ethylhexyl) phthalate [PMID 31163220]; bisphenol F [PMID 28628672]; cadmium dichloride [PMID 23828170]; cobalt dichloride [PMID 19376846]; cyclosporin A [PMID 20106945, 25562108, 27989131]; dexamethasone [PMID 28628672]; dicrotophos [PMID 28302478]; dorsomorphin [PMID 27188386]; entinostat [PMID 26272509, 27188386]; indometacin [PMID 28628672]; lead(0) [PMID 19921347]; methotrexate [PMID 24449571]; paracetamol [PMID 26690555, 29067470]; phenylmercury acetate [PMID 26272509, 27188386]; silicon dioxide [PMID 25351596, 25895662].